Reaction: Unknown + H2O2 = DENSPM + O2 + H2O
Not balanced or not checked.

The same reaction in each source database:
- SABIO-RK: H2O + O2 + N1,N11-Diethylnorspermine = Unknown + H2O2

Names: N(1)-acetylpolyamine oxidase
EC numbers: 1.5.3.13 (N(1)-acetylpolyamine oxidase)
Source identifiers: SABIO-RK 15834
MetaNetX MNXR195212
